bathocuproine sulfonate
Drosophila melanogaster, Comparative Toxicogenomics Database, MeSH C028559

Bathocuproine sulfonate results in decreased expression of mRNA:
- alphaTub84D, aly, Aos1, asf1, Atg18a, AttD, Bap111, BEAF-32, bowl, Calr, Cbs, Cda4, ckd, Cont, Cp190, Cpr47Ec, Cpr57A, Cpr67B, Cpr78Cc, Cpr92F, CTCF, Cth, CtsL1, Cyp310a1, Cyp4ac3, Cyp4e2, Cyp6g1, Cys, Dbp73D, Dgkepsilon, dl, ds, emb, EndoGI, Fibp, fon, Gasp, Gel, GstD1, GstD3, GstE3, GstE7, Hr78, Hsp23, Idgf4, Inx3, Irc, jim, Klc, kune, Lcp9, lin, Lis-1, Lmpt, Lsp2, Madm, Manf, Mcm7, mdy, Mlc1, Mps1, mRpL19, MtnA, MtnC, NimB2, Npc2a, Npc2g, Nrg, numb, Nup62, Obp56a, Obp99b, obst-E, ogre, p38b, Pax, Pcd, Pcp, Peritrophin-A, Pfas, Pgant1, Pgd, Pglym78, PGRP-SA, Phk-3, PlexA, Pp1alpha-96A, PPP4R2r, Prosalpha4, Prosalpha7, Prosbeta2, Prosbeta5, Reg-5, RIC-3, RNaseX25, RNaseZ, RnpS1, RpS3, Rpt2, Rpt4, Rpt6, Sap30, Scp2, Sec13, Sec23, Septin2, Sodh2, sowah, Spase25, Tbce, Tep2, Tep4, teq, TER94, Tfb4, Tig, Tm2, TM9SF4, TpnC47D, TpnC73F, TRAM, Tsp86D, Txl, Uch, UK114, usp, Usp7, wupA, Ykt6 (PMID 16973896)

Bathocuproine sulfonate results in increased expression of mRNA:
- Acsl, Ag5r2, alphaTry, betaTry, CCHa2, Cchl, cnc, Ctr1B, Cyp12a5, Cyp28a5, Cyp6a13, Cyp6a23, Cyp9b2, Cyt-b5-r, Damm, Faa, Fer2LCH, glob1, Gpo1, GstD2, GstD5, Hsp60A, hyx, IA-2, Jon25Bii, Jon44E, Kaz-m1, kdn, Lerp, Mgstl, mRpL35, mRpL51, Muc18B, Myo61F, nero, Npc1b, Npc2f, NTPase, Oatp33Eb, p24-1, Peritrophin-15a, Peritrophin-15b, Pgcl, pst, schlank, Ser6, Su(dx), thetaTry, Tom40, tra, tra2, Tsp29Fb, Ugt37D1, wun (PMID 16973896)

Bathocuproine sulfonate results in increased expression of protein:
- Ctr1B (PMID 25209718)

Bathocuproine sulfonate results in decreased activity of protein:
- Sod1 (PMID 16508004)

Effects on cell and tissue processes:
- bathocuproine sulfonate inhibits the reaction [CTR1C protein results in decreased instar larval development] (PMID 23827522)
